# nitrate transporter (nasA, PA1783); also called nasT

Organism: Pseudomonas aeruginosa PAO1
Location: Cytoplasmic Membrane
General function: nitrogen compound metabolic process, transport, transmembrane transport, nitrite transport, nitrate transport
Specific function: nitrate transmembrane transporter activity, nitrite transmembrane transporter activity